# OmpA-OmpF porin, OOP family
KEGG ortholog K03286
Symbol: TC.OOP

Functional classification:
  KEGG Orthology (KO) > Brite Hierarchies > Protein families: signaling and cellular processes > Transporters
  Transporters > Other transporters > Pores ion channels

Genes in model organisms:
  Escherichia coli K-12 MG1655: ompA
  Pseudomonas aeruginosa PAO1: oprF

Cross-references:
  COG: COG2885
  TC: 1.B.6

References:
  Sugawara E and Nikaido H. OmpA protein of Escherichia coli outer membrane occurs in open and closed channel forms. J Biol Chem 269:17981-7 (1994) PMID:7517935
  Zhai Y and Saier MH Jr. The beta-barrel finder (BBF) program, allowing identification of outer membrane beta-barrel proteins encoded within prokaryotic genomes. Protein Sci 11:2196-207 (2002) doi:10.1110/ps.0209002
